Cd5l
Organism: Mus musculus
Protein name: CD5 antigen-like

Receptors in cell-cell communication lists:
- Cd5 (T-cell surface glycoprotein CD5): listed by Baccin 2020, Cain 2020, ConnectomeDB2025, LIANA mouse consensus, OmniPath ligrecextra, Skelly 2018; inferred from the human pair; secreted ligand; curators' verdict: not expressed; PMID 9723705